# chitinase 3-like 3/4
KEGG ortholog K17524
Symbol: CHI3L3_4

## Functional classification
  KEGG Orthology (KO) > Brite Hierarchies > Protein families: signaling and cellular processes > Lectins
  Lectins > Chitinase-like lectins

## Genes in model organisms
  Mus musculus (house mouse): Chil4, Chil3, Chil5
  Rattus norvegicus (rat): Chi3l3

## Cross-references
  CAZy: GH18

## References
  Chang NC et al. A macrophage protein, Ym1, transiently expressed during inflammation is a novel mammalian lectin. J Biol Chem 276:17497-506 (2001) PMID:11297523
  HogenEsch H et al. Expression of chitinase-like proteins in the skin of chronic proliferative dermatitis (cpdm/cpdm) mice. Exp Dermatol 15:808-14 (2006) PMID:16984263
